SynGO synapse annotation of Grid1
Organism: Mus musculus
Type: Gene Ontology causal activity model
Rationale: GluD1 is shown to primarily localize to the postsynaptic density of excitatory synapses in CA1 neurons of the mouse hippocampus (Figure 8 g, h). Antibodies used for electron microscopy analyses were validated by western blotting using GRID1-/- and did not cross react with GluD2 in HEK cells (Figure 5a,b). Experimental description: western blot: HEK cells; no information on plasmid DNA used, they might be mouse cDNAs for GluD1 and GluD2 because they test antibodies and mRNA probes with them. Electron microscopy: mouse brain section
Gene products: Grid1

Annotated activities:
1. activity of Grid1 [electron microscopy, immunodetection assay: PMID 25001082]
   occurs in: postsynaptic density membrane (part of glutamatergic synapse (part of hippocampal formation)) [PMID 25001082]